OR11G2 (olfactory receptor, family 11, subfamily G, member 2)
Signalling relations curated in SPIKE. Organism: Homo sapiens.

- Member of: Olfactory receptors-F11 (family)